References for The Polystyrene Nanoparticle Ion-selective Pore (PS-NPP) Family (TC 1.D.200)
============================================================

Perini, D.A., E. Parra-Ortiz, I. Varó, M. Queralt-Martín, M. Malmsten, and A. Alcaraz. (2022). Surface-Functionalized Polystyrene Nanoparticles Alter the Transmembrane Potential via Ion-Selective Pores Maintaining Global Bilayer Integrity. Langmuir 38: 14837-14849.